MLXIP (Homo sapiens): relations recorded in PhosphoSitePlus

MLXIP has its phosphorylation controlled by MAP2K1 [PMID 36398713].